# ninaE, neither inactivation nor afterpotential E (Drosophila melanogaster)

Lipid-related gene in the LIPID MAPS Proteome Database (LMP009071). Gene ID 42367. UniProt P06002.

Synonyms: 143283_at; 1F9; BEST:GH11778; CG4550; Dm Rh1; DMELRH1; Dmel\CG4550; DmRh1; DRh1; FBgn0002940; Nina E; NinaE; opsin; ora; R; Rh; Rh-1; rh1; Rh1; RH1; Rh1(ninaE); rh1/ninaE; Rh1/ninaE; rhodopsin; Rhodopsin-1
Alternate names: CG4550-PA; neither inactivation nor afterpotential E; ninaE-PA; rhodopsin; rhodopsin 1; rhodopsin-1; rhodopsin1
Map Location: 92B4-92B4
Biophysicochemical Properties: Absorption: Abs(max)=480 nm;
Function: Visual pigments are the light-absorbing molecules that mediate vision. They consist of an apoprotein, opsin, covalently linked to cis-retinal.
Ptm: Phosphorylated on some or all of the serine and threonine residues present in the C-terminal region.
Similarity: Belongs to the G-protein coupled receptor 1 family. Opsin subfamily. {ECO:0000255 PROSITE-ProRule:PRU00521}.
Subcellular Location: Membrane; Multi-pass membrane protein.
KEGG pathways: Phototransduction - fly
Reactome pathways: Class A/1 (Rhodopsin-like receptors); Opsins
GO function: G-protein coupled photoreceptor activity (IMP)
GO process: G-protein coupled receptor signaling pathway (ISS); adult locomotory behavior (IMP); detection of UV (IMP); detection of visible light (IMP); negative regulation of compound eye retinal cell programmed cell death (IMP); optomotor response (IMP); phospholipase C-activating rhodopsin mediated signaling pathway (IMP); photoreceptor cell morphogenesis (IMP); phototaxis (IMP); phototransduction (IMP); protein-chromophore linkage (IEA); response to light intensity (IMP); rhabdomere development (IMP); thermotaxis (IMP); visual perception (IEA)
GO component: cytoplasmic membrane-bounded vesicle (IDA); inaD signaling complex (IPI); integral component of membrane (ISS); multivesicular body (IDA); plasma membrane (IDA); rhabdomere (IDA); rough endoplasmic reticulum (IDA); secondary lysosome (IDA); subrhabdomeral cisterna (IDA)
Domains: G protein-coupled receptor, rhodopsin-like; GPCR, rhodopsin-like, 7TM; Opsin; Opsin RH1/RH2; Visual pigments (opsins) retinal binding site